PLXNA3 (plexin A3)
Signalling relations curated in SPIKE. Organism: Homo sapiens.

Interacts with: CBFA2T3 [PMID 20138877]